# N
Type: protein
Organism: Severe acute respiratory syndrome-related coronavirus
Identifier: P59595
Protein name: Nucleoprotein

Curated causal relations that act on it:
CASP6 (Caspase-6) up-regulates the activity of N (Nucleoprotein, Severe acute respiratory syndrome-related coronavirus) by cleavage at Asp400 (VTLLPAAdMDDFSRQ), Asp403 (LPAADMDdFSRQLQN).
  Evidence (PMID 18155731; Chlorocebus aethiops, Vero cell): Caspase-6 is activated through the intrinsic pathway and mediates C-terminal cleavage of SARS-CoV N at residues 400 and 403

UBE2I (SUMO-conjugating enzyme UBC9) up-regulates the activity of N (Nucleoprotein, Severe acute respiratory syndrome-related coronavirus) by sumoylation at Lys62 (TALTQHGkEELRFPR).
  Evidence (PMID 17037517; Homo sapiens, HeLa cell): In this study, we identified Ubc9 as a host protein that interacts specifically with SARS-CoV N protein. This interaction was verified both in vivo and in vitro. Furthermore, we showed that, in addition to phosphorylation, the N protein was modified by covalent attachment of SUMO to its lysine 62 residue. Evidence provided demonstrated that sumoylation may promote homo-oligomerization of the protein.